# MIF
Organism: Homo sapiens
Protein name: Macrophage migration inhibitory factor

Receptors in cell-cell communication lists:
- CD74 (HLA class II histocompatibility antigen gamma chain): listed by CellPhoneDB (via LIANA), CellTalkDB, ConnectomeDB2025, ICELLNET (via LIANA), ICELLNET v2, Kirouac 2010 (via LIANA), NicheNet v1, NicheNet v2, OmniPath ligrecextra, Qiao 2014, connectomeDB2020; Cytokine; secreted ligand; predicted; stimulation; PMID 12782713, 30682543, 27573366, 26039541
- EGFR (Epidermal growth factor receptor): listed by CellPhoneDB (via LIANA), CellTalkDB, Cellinker (via LIANA), ConnectomeDB2025, ICELLNET v2, LIANA consensus, NicheNet v1, NicheNet v2; Growth factor: EGFR family; predicted; PMID 26280537
- ACKR3 (Atypical chemokine receptor 3): listed by CellChatDB (via LIANA), CellChatDB v2, Cellinker (via LIANA), ConnectomeDB2025, LIANA consensus, NicheNet v2; MIF signalling; secreted signaling; PMID 26175090, 26139098
- CXCR2 (C-X-C chemokine receptor type 2): listed by CellTalkDB, ConnectomeDB2025, ICELLNET (via LIANA), ICELLNET v2, NicheNet v2, connectomeDB2020; Cytokine; secreted ligand; PMID 17435771, 18852457
- CXCR4 (C-X-C chemokine receptor type 4): listed by CellTalkDB, ConnectomeDB2025, ICELLNET (via LIANA), ICELLNET v2, NicheNet v2, connectomeDB2020; Cytokine; secreted ligand; PMID 17435771, 19665027
- CD74+CXCR2: listed by CellChatDB (via LIANA), CellChatDB v2, Cellinker (via LIANA), LIANA consensus; MIF signalling; secreted signaling; PMID 29637711, 26175090
- CD74+CXCR4: listed by CellChatDB (via LIANA), CellChatDB v2, Cellinker (via LIANA), LIANA consensus; MIF signalling; secreted signaling; PMID 29637711, 24760155
- TNFRSF14 (Tumor necrosis factor receptor superfamily member 14): listed by CellPhoneDB (via LIANA), LIANA consensus, NicheNet v1, Qiao 2014; predicted
- CD44+CD74: listed by CellChatDB (via LIANA), Cellinker (via LIANA), LIANA consensus
- TNFRSF10D (Tumor necrosis factor receptor superfamily member 10D): listed by CellPhoneDB (via LIANA), LIANA consensus, Qiao 2014
- CD44 (CD44 antigen): listed by CellTalkDB, NicheNet v2; PMID 30682543
- CD74+CD44: listed by CellChatDB v2; MIF signalling; secreted signaling; PMID 29637711, 26175090
- CRY1 (Cryptochrome-1): listed by Qiao 2014
- ITGA4 (Integrin alpha-4): listed by NicheNet v1; predicted
- MCC (Colorectal mutant cancer protein): listed by Qiao 2014